Relations of Homo sapiens beta-GalNAc-(1->4)-[alpha-Neu5Ac-(2->8)-alpha-Neu5Ac-(2->8)-alpha-Neu5Ac-(2->3)]-beta-Gal-(1->4)-beta-Glc-(1->1')-Cer in Recon X, through Pathway Commons
The pairs below are inferred automatically from reactions and complexes. Any citations are for those, not for the pair itself.

beta-GalNAc-(1->4)-[alpha-Neu5Ac-(2->8)-alpha-Neu5Ac-(2->8)-alpha-Neu5Ac-(2->3)]-beta-Gal-(1->4)-beta-Glc-(1->1')-Cer is produced from N-acetylneuraminyl-(2->8)-N-acetylneuraminyl-(2->8)-N-acetylneuraminyl-(2->3)-beta-D-galactosyl-(1->4)-beta-D-glucosyl-(1<->1')-N-acylsphingosine [PMID 1601877]; UDP-N-acetyl-D-galactosamine(2-) [PMID 1601877].
beta-GalNAc-(1->4)-[alpha-Neu5Ac-(2->8)-alpha-Neu5Ac-(2->8)-alpha-Neu5Ac-(2->3)]-beta-Gal-(1->4)-beta-Glc-(1->1')-Cer is used to produce UDP(3-); beta-Gal-(1->3)-beta-GalNAc-(1->4)-[alpha-Neu5Ac-(2->8)-alpha-Neu5Ac-(2->8)-alpha-Neu5Ac-(2->3)]-beta-Gal-(1->4)-beta-Glc-(1<->1')-Cer.
beta-GalNAc-(1->4)-[alpha-Neu5Ac-(2->8)-alpha-Neu5Ac-(2->8)-alpha-Neu5Ac-(2->3)]-beta-Gal-(1->4)-beta-Glc-(1->1')-Cer reacts with UDP-D-galactose(2-).